microRNA: bmo-miR-7-5p
Species: Bombyx mori
Database: miRTarBase
Content: experimentally tested microRNA to target interactions; genes are those of the organism named

Repressed targets with strong evidence (1):
- Fib-l (silk fibroin light chain): GUS reporter assay; PMID 18977439
